A KEGG ortholog group

## Reactions catalysed
* Pantetheine 4'-phosphate + H2O <=> Pantetheine + Orthophosphate (R10748)

## Pathways
* Carbapenem biosynthesis (map00332)
* Biosynthesis of secondary metabolites (map01110)

## Functional classification
* Enzymes > 3. Hydrolases > 3.1  Acting on ester bonds > 3.1.3  Phosphoric-monoester hydrolases > 3.1.3.110  this ortholog

Name of this ortholog: 4'-phosphopantetheine phosphatase
KEGG ortholog K18569
Symbol: thnH
EC: 3.1.3.110

## Cross-references
* COG: COG1011

## References
* Freeman MF et al. Four enzymes define the incorporation of coenzyme A in thienamycin biosynthesis. Proc Natl Acad Sci U S A 105:11128-33 (2008) doi:10.1073/pnas.0804500105
